Pathway figure: Proteomic Analysis of the Human Anterior Pituitary Gland
Paper: Proteomic Analysis of the Human Anterior Pituitary Gland. Soujanya D. Yelamanchi, et al. OMICS. 2018 Dec 1;22(12):759-769. PMC6425986, F4
Automatic matches of the figure's words to Homo sapiens gene names (unchecked): ARNT, SI, OTOR

Caption: Aryl-hydrocarbon signaling pathway. The signaling pathway map exhibiting distinct reactions under receptor activation. Twenty-four proteins were identified to be associated with this pathway, as highlighted.
